A compound

[Properties]
Formula: C21H21N3O2
Exact mass: 347.1634
Mol weight: 347.41

[Reactions]
Cyclo(L-Trp-L-Phe) + S-Adenosyl-L-methionine <=> this compound + S-Adenosyl-L-homocysteine (R12414, EC 2.1.1.-)
2 this compound <=> (-)-Ditryptophenaline (R12415, EC 1.-.-.-)

[Pathways]
Biosynthesis of various other secondary metabolites (map00997)
Metabolic pathways (map01100)
Biosynthesis of secondary metabolites (map01110)

[Modules]
Ditryptophenaline biosynthesis, tryptophan + phenylalanine => ditryptophenaline (M00891)

This compound is N-Methyl-cyclo(L-Trp-L-Phe).
KEGG compound C22143

[Cross-references]
PubChem: 405226334
